Pathway figure: Biosynthetic pathway for oxindole types of monoterpenoid indole alkaloids (MIAs) in Cephalanthus occidentalis and Mitragyna speciosa
Paper: Four enzymes from button bush enable de novo biosynthesis of spirooxindole alkaloids in yeast. Alyssa Dawn Seveck, et al. Biodes Res. 2025 Dec;7(4). PMC13109334, F1

Caption: The biosynthetic pathway for oxindole types of monoterpenoid indole alkaloids (MIAs) in Cephalanthus occidentalis and Mitragyna speciosa. In C. occidentalis, strictosidine aglycone is reduced by ajmalicine synthase (CoAJS) to form ajmalicine with a 3S stereochemistry. Subsequent tandem oxidation and reduction by the heteroyohimbine/yohimbine/corynanthe C3-oxidase and C3-reductase pair (CoHYC3O and CoHYC3R) invert the stereochemistry at C3 from S to R. The resulting 3-epi-ajmalicine is then converted by C. occidentalis oxindole synthase (CoOIS) via oxidative cleavage and rearrangement into mitraphylline and isomitraphylline, both bearing spirooxindole structures. CoOIS also catalyzes a dehydrogenation reaction on 3-epi-ajmalicine, producing 3-dehydro-ajmalicine. In M. speciosa, homologous enzymes catalyze analogous transformations, producing oxindole derivatives such as isocorynoxeine and 3-epi-corynoxeine from structurally related corynanthe type precursors
